Pathway figure: Diagram of the mechanisms involved with the TAN-dopamine release interactions
Paper: The Functional Role of Striatal Cholinergic Interneurons in Reinforcement Learning From Computational Perspective. Taegyo Kim, et al. Front Neural Circuits. 2019;13:10. PMC6393383, F1

Caption: Diagram of the mechanisms involved with the TAN-dopamine release interactions. Thalamic or cortical excitation leads to membrane depolarization in TANs. In response to depolarization, calcium ions enter through voltage dependent calcium channels, and the slow after-hyperpolarization current (IsAHP) is activated via the efflux of potassium ions through calcium dependent potassium channels. Once the cortical/thalamic excitatory input ends, the efflux of potassium ions causes the membrane to hyperpolarize, which in turn activates the inward dopamine-dependent h-current (Ih) that increases the membrane potential. Furthermore, dopamine (DA) from dopaminergic neurons (DANs) in substantia nigra pars compacta (SNc) binds to D2 receptors on TANs, downregulating the h-current. In concert, TANs produce acetylcholine (ACh), which binds to nicotinic acetylcholine (nACh) receptors on DAN axonal terminals. This cholinergic pathway enables TANs to modulate the release of dopamine into the synaptic cleft. Importantly—since the h-current is downregulated via activation of dopamine D2 receptors—the DA concentration affects the refractory period of TANs.
